A human disease entry

Genes:
* IGFBP7 (insulin like growth factor binding protein 7)

Name of this disease: Retinal arterial macroaneurysm with supravalvular pulmonic stenosis
KEGG disease H02642
Category: Nervous system disease

Retinal arterial macroaneurysm associated with supravalvular pulmonic stenosis (RAMSVPS) is a rare autosomal recessive condition caused by a splicing mutation in IGFBP7. Recently, two major biological functions have emerged for IGFBP7. The first is related to its tumor suppressor action by blocking the BRAF-MEK-ERK signaling. The second is related to its ability to block VEGF-induced angiogenesis.

Classification:
* Human diseases in ICD-11 classification > 09 Diseases of the visual system > Disorders of the eyeball posterior segment > Disorders of the retina > 9B7Y  Other specified disorders of the retina

Cross-references:
* ICD-11: 9B7Y
* OMIM: 614224

References:
* Abu-Safieh L et al. Mutation of IGFBP7 causes upregulation of BRAF/MEK/ERK pathway and familial retinal arterial macroaneurysms. Am J Hum Genet 89:313-9 (2011) doi:10.1016/j.ajhg.2011.07.010
